Organism: Homo sapiens
Type: enzyme
EC: 3.1.3.48
Location: Membrane; Single-pass type I membrane protein
General function: Involved in phosphatase activity
Specific function: Involved in cell-cell adhesion through homophilic interactions. May play a key role in signal transduction and growth control.
Domains: fn3 (PF00041), ig (PF00047), MAM (PF00629), Y_phosphatase (PF00102)

Reactions
Protein tyrosine phosphate + Water = protein tyrosine + Phosphate (experimental data)

Associated metabolites
Phosphate; Water

Pathways
Adherens junction (map04520); Cell adhesion molecules (map04514)

Gene Ontology
Biological process: negative regulation of angiogenesis; homophilic cell adhesion; positive regulation of vasodilation; negative regulation of endothelial cell migration; negative regulation of endothelial cell proliferation; retina layer formation; retinal ganglion cell axon guidance; response to drug
Cellular component: cell-cell adherens junction; lamellipodium; integral to plasma membrane; perinuclear region of cytoplasm
Component: membrane; cell part
Function: protein tyrosine phosphatase activity; catalytic activity; phosphoprotein phosphatase activity; phosphatase activity; phosphoric ester hydrolase activity; hydrolase activity; hydrolase activity, acting on ester bonds
Molecular function: cadherin binding; transmembrane receptor protein tyrosine phosphatase activity
Process: phosphorus metabolic process; phosphate metabolic process; dephosphorylation; cellular metabolic process; protein amino acid dephosphorylation; metabolic process

References
PMID 18669648, PMID 16335952, PMID 16177791, PMID 1655529, PMID 9346878, PMID 16456543

Protein: Receptor-type tyrosine-protein phosphatase mu (gene PTPRM, UniProt P28827, HMDBP08947, locus 18p11.2); also called Protein-tyrosine phosphatase mu, R-PTP-mu